EIF1AD (Homo sapiens): relations recorded in Comparative Toxicogenomics Database
Gene-to-gene relations here were derived automatically, often by joining two papers through a shared chemical. They need not mean that one gene acts on the other.

EIF1AD has its expression controlled by INS [PMID 28628672].
EIF1AD is affected by (-)-demecolcine [PMID 23649840]; 17beta-estradiol [PMID 22574217]; 2-palmitoylglycerol [PMID 37199045]; 3-isobutyl-1-methyl-7H-xanthine [PMID 28628672]; Silver [PMID 26014281]; Vincristine [PMID 23649840]; Zinc deficiency [PMID 18593933]; acrylamide [PMID 32763439]; bisphenol F [PMID 28628672]; cadmium dichloride [PMID 24527689]; copper(II) sulfate [PMID 19549813]; cyclosporin A [PMID 20106945]; dexamethasone [PMID 28628672]; dicrotophos [PMID 28302478]; diethylstilbestrol [PMID 36621641]; doxorubicin [PMID 29803840]; indometacin [PMID 28628672]; ketoconazole [PMID 36621641]; leflunomide [PMID 28988120]; ribonucleotide; temozolomide [PMID 31758290]; valproic acid [PMID 23179753].